MNXR193535: reaction in the MetaNetX namespace

Reaction: dTDP-beta-L-rhamnose + alpha-L-Rha-(1->2)-alpha-L-Rha-(1->3)-alpha-D-GlcNAc-PP-Und = alpha-L-Rha-(1->3)-alpha-L-Rha-(1->2)-alpha-L-Rha-(1->3)-alpha-D-GlcNAc-PP-Und + dTDP + H(+)
Mass and charge balanced.
EC numbers: 2.4.1

The same reaction in each source database:
- MetaCyc RXN-21926: dTDP-beta-L-rhamnose + alpha-L-Rha-(1->2)-alpha-L-Rha-(1->3)-alpha-D-GlcNAc-PP-Und => alpha-L-Rha-(1->3)-alpha-L-Rha-(1->2)-alpha-L-Rha-(1->3)-alpha-D-GlcNAc-PP-Und + dTDP + H+
